MNXR161436: Phospholipid: diacylglycerol acyltransferase (16:1(9Z)/14:0/18:2(9Z,12Z))

Reaction: 1,2-Diacyl-sn-glycerol(16:1(9Z)/14:0) (MNXM1091519) + Phosphatidylcholine(14:0/18:2(9Z,12Z)) (MNXM1093707) = 1-14:0-2-lysophosphatidylcholine (MNXM1091648) + Triacylglycerol (16:1(9Z)/14:0/18:2(9Z,12Z)) (MNXM1094188)
Not balanced or not checked.
Compounds:
- 1,2-Diacyl-sn-glycerol(16:1(9Z)/14:0) (MNXM1091519; biggM:12dgr1619Z140)
- Phosphatidylcholine(14:0/18:2(9Z,12Z)) (MNXM1093707; biggM:pc140182n6)
- 1-14:0-2-lysophosphatidylcholine (MNXM1091648; biggM:1agpc140)
- Triacylglycerol (16:1(9Z)/14:0/18:2(9Z,12Z)) (MNXM1094188; biggM:tag1619Z140182n6)

The same reaction in each source database:
- BiGG PLDAGAT_HDE_MYRS_LNA_PC_1_c (Phospholipid: diacylglycerol acyltransferase (16:1(9Z)/14:0/18:2(9Z,12Z))): 1-14:0-2-lysophosphatidylcholine + Triacylglycerol (16:1(9Z)/14:0/18:2(9Z,12Z)) = 1,2-Diacyl-sn-glycerol(16:1(9Z)/14:0) + Phosphatidylcholine(14:0/18:2(9Z,12Z))
